MNXR159840: O-antigen group O:13 polymerase yielding a short O antigen length (15 repeat units)

Reaction: Periplasmic O antigen group O:13 polysaccharide with a short chain length (15 repeat units) + 4 undecaprenyl diphosphate = 5 Periplasmic O antigen group O:13 repeat unit on undecaprenyl diphosphate carrier
Not balanced or not checked.
Compounds:
- Periplasmic O antigen group O:13 polysaccharide with a short chain length (15 repeat units) (MNXM1092290; biggM:OA13_ST)
- undecaprenyl diphosphate (MNXM1364680; chebi:53042), C55H92O7P2, charge 0, SMILES CC(C)=CCCC(C)=CCCC(C)=CCCC(C)=CCCC(C)=CCCC(C)=CCCC(C)=CCCC(C)=CCCC(C)=CCCC(C)=CCCC(C)=CCOP(=O)(O)OP(=O)(O)O
- Periplasmic O antigen group O:13 repeat unit on undecaprenyl diphosphate carrier (MNXM1094398; biggM:udcpdpglcnac_a1_3_galnac_b1_3_gal_a1_2_fuc)

The same reaction in each source database:
- BiGG OA13PST (O-antigen group O:13 polymerase yielding a short O antigen length (15 repeat units)): 4 Undecaprenyl diphosphate + Periplasmic O antigen group O:13 polysaccharide with a short chain length (15 repeat units) = 5 Periplasmic O antigen group O:13 repeat unit on undecaprenyl diphosphate carrier
